C1y-C1y:*-*:C1c+C1y+C5x-C1c+C1y+C5x
KEGG reaction class RC03270 (atom-type changes at the reaction centre, the different atoms and the matched atoms)

## Substrate-product pairs
* OA-6129 B1 / OA-6129 B2

## Reactions
* OA-6129 B2 <=> OA-6129 B1 (R10750)

## Pathways
* Carbapenem biosynthesis (rn00332)
* Biosynthesis of secondary metabolites (rn01110)

## Orthologs
* putative hydratase (K18570)
